A KEGG ortholog group

## Functional classification
KEGG Orthology (KO) > Not Included in Pathway or Brite > Unclassified: metabolism > Enzymes with EC numbers

This ortholog is nodulation protein E.
KEGG ortholog K14660
Symbol: nodE
EC: 2.3.1.-

## Cross-references
COG: COG0304

## References
Spaink HP et al. Genetic analysis and cellular localization of the Rhizobium host specificity-determining NodE protein. EMBO J 8:2811-8 (1989) PMID:2684629
